Organism: Bos taurus
Type: enzyme
General function: Involved in protein binding
Specific function: Component of the coat protein complex II (COPII) which promotes the formation of transport vesicles from the endoplasmic reticulum (ER). The coat has two main functions, the physical deformation of the endoplasmic reticulum membrane into vesicles and the selection of cargo molecules.

## Associated metabolites
Zinc

Protein: Sec23 (S. cerevisiae) homolog B (gene SEC23B, UniProt A5D958, BMDBP02480)